Pathway figure: SOX4 protein in the nucleus of CD31+ HemECs binds to the downstream target gene ESM1, further activating the PI3K/AKT signaling pathway
Paper: Targeting ESM1 via SOX4 promotes the progression of infantile hemangioma through the PI3K/AKT signaling pathway. Yanan Li, et al. Precis Clin Med. 2024 Dec;7(4). PMC11540160, F1g
Possible Homo sapiens genes, matched automatically to the figure's text: VEGFA, SRC, FGR, FYN, YES1, SHC2, SH2D2A, KDR, SOX4, PIK3CA, PIK3CB, PIK3CD, PIK3CG, PIK3R3, PIK3R4, PIK3R5, PIK3R6, PIK3R1, PIK3R2, ESM1, PECAM1, SLC2A1, AKT1, AKT2, AKT3, MTOR

Caption: The SOX4 protein in the nucleus of CD31+ HemECs binds to the downstream target gene ESM1, further activating the PI3K/AKT signaling pathway. This activation promotes the migration and angiogenic behaviors of CD31+ HemECs, facilitating the occurrence and progression of IH. In addition, the activated PI3K/AKT signaling pathway upregulates the expression of GLUT-1, which is a biological marker of IH, thereby enhancing cell proliferation and ultimately driving the progression of IH. The SOX4-ESM1 signaling axis may be a potential therapeutic target for IH
